Data on one enzyme class from the literature (BRENDA) (part 4 of 8)
Reaction: protoheme + 2 H+ = protoporphyrin + Fe2+

KM (continued):
- 0.0093 mM for mesoporphyrin (mutant C395delta, co-expressed with wild-type, 37°C); Homo sapiens [Ohgari 2005]
- 0.00935 mM for protoporphyrin; Homo sapiens [Sellers 1997]
- 0.0094 mM for Fe2+ (M11V/G104A, pH 7.6, 30°C, unaerobic conditions); Bacillus subtilis [Kwon 2004]
- 0.0094 mM for mesoporphyrin IX (wild-type, heterodimer, room temperature); Homo sapiens [Najahi-Missaoui 2005]
- 0.0095 mM for Fe2+ (presence of CuCl2); Novispirillum itersonii [Dailey 1977]
- 0.0095 mM for Zn2+ (mutant H263A, co-expressed with wild-type, 37°C); Homo sapiens [Ohgari 2005]
- 0.0096 mM for mesoporphyrin IX (wild-type); Myxococcus xanthus [Shepherd 2006]
- 0.0097 mM for mesoporphyrin IX (mutant F260L, heterodimer, room temperature); Homo sapiens [Najahi-Missaoui 2005]
- 0.01 mM for Fe2+; Homo sapiens [Dailey 1994]
- 0.01 mM for Fe2+ (R31G, pH 7.6, 30°C, unaerobic conditions); Bacillus subtilis [Kwon 2004]
- 0.01 mM for protoporphyrin (free enzyme, pH 8.0, 30°C); Vibrio vulnificus [Kim 2018]
- 0.01034 mM for protoporphyrin IX (mutant Q248P/S249G/K250P/G252W, pH 8.1, 30°C); Mus musculus [Shi 2004]
- 0.01034 mM for protoporphyrin IX (mutant Q248P/S249G/K250P/G252W, under strictly anaerobic conditions); Mus musculus [Shi 2006a]
- 0.0105 mM for mesoporphyrin (mutant M267I, co-expressed with wild-type, 37°C); Homo sapiens [Ohgari 2005]
- 0.0105 mM for Zn2+ (mutant H388A, co-expressed with wild-type, 37°C); Homo sapiens [Ohgari 2005]
- 0.0108 mM for Zn2+ (mutant H388A, 37°C); Homo sapiens [Ohgari 2005]
- 0.011 mM for Fe2+ (wild-type); Caulobacter vibrioides [Shepherd 2006]
- 0.011 mM for Zn2+ (mutant I186T, co-expressed with wild-type, 37°C); Homo sapiens [Ohgari 2005]
- 0.0111 mM for Fe2+; Mus musculus [Dailey 1994, Sellers 1997]
- 0.0111 mM for mesoporphyrin (mutant I186T, co-expressed with wild-type, 37°C); Homo sapiens [Ohgari 2005]
- 0.0111 mM for protoporphyrin; Xenopus laevis [Day 1998]
- 0.01125 mM for protoporphyrin IX (mutant K250M/V251L/W256Y, pH 8.1, 30°C); Mus musculus [Shi 2004]
- 0.01125 mM for protoporphyrin IX (mutant K250M/V251L/W256Y, under strictly anaerobic conditions); Mus musculus [Shi 2006a]
- 0.0114 mM for Fe2+ (wild-type, heterodimer, room temperature); Homo sapiens [Najahi-Missaoui 2005]
- 0.0114 mM for Zn2+ (wild-type, 37°C); Homo sapiens [Ohgari 2005]
- 0.0117 mM for Fe2+ (mutant M267I, homodimer, room temperature); Homo sapiens [Najahi-Missaoui 2005]
- 0.0118 mM for Zn2+; Homo sapiens [Okuda 1994]
- 0.0119 mM for Fe2+ (wild-type, homodimer, room temperature); Homo sapiens [Najahi-Missaoui 2005]
- 0.012 mM for mesoporphyrin (mutant H263A, 37°C); Homo sapiens [Ohgari 2005]
- 0.012 mM for mesoporphyrin (mutant H263A, co-expressed with wild-type, 37°C); Homo sapiens [Ohgari 2005]
- 0.012 mM for myoglobin (at pH 6.5 and 30°C); Saccharomyces cerevisiae [Chau 2011]
- 0.0121 mM for mesoporphyrin IX (wild-type, homodimer, room temperature); Homo sapiens [Najahi-Missaoui 2005]
- 0.0123 mM for mesoporphyrin IX (mutant M267I, homodimer, room temperature); Homo sapiens [Najahi-Missaoui 2005]
- 0.0125 mM for mesoporphyrin; Bos taurus, Homo sapiens [Nakahashi 1990, Okuda 1994]
- 0.0125 mM for protoporphyrin; Homo sapiens [Okuda 1994]
- 0.0127 mM for mesoporphyrin IX (mutant C219S); Myxococcus xanthus [Shepherd 2006]
- 0.0127 mM for protoporphyrin; Bos taurus [Nakahashi 1990]
- 0.0129 mM for mesoporphyrin IX (mutant C236Y, heterodimer, room temperature); Homo sapiens [Najahi-Missaoui 2005]
- 0.0129 mM for mesoporphyrin IX (mutant Y191H, homodimer, room temperature); Homo sapiens [Najahi-Missaoui 2005]
- 0.013 mM for Fe2+ (wild-type, pH 7.6, 30°C, unaerobic conditions); Bacillus subtilis [Kwon 2004]
- 0.013 mM for Zn2+ (pH 7.4, 21°C, wild-type enzyme); Bacillus subtilis [Hansson 2011]
- 0.0138 mM for mesoporphyrin IX (mutant S264L, heterodimer, room temperature); Homo sapiens [Najahi-Missaoui 2005]
- 0.0139 mM for Fe2+ (mutant C219S); Myxococcus xanthus [Shepherd 2006]
- 0.014 mM for Fe2+ (E61K/L185Q/G212D, pH 7.6, 30°C, unaerobic conditions); Bacillus subtilis [Kwon 2004]
- 0.0141 mM for Fe2+ (mutant C236Y, homodimer, room temperature); Homo sapiens [Najahi-Missaoui 2005]
- 0.0144 mM for deuteroporphyrin IX (pH 7.7, 28°C); Cucumis sativus [Suzuki 2000]
- 0.0146 mM for mesoporphyrin IX (mutant F260L, homodimer, room temperature); Homo sapiens [Najahi-Missaoui 2005]
- 0.0153 mM for protoporphyrin; Mus musculus [Dailey 1994, Sellers 1997]
- 0.0168 mM for protoporphyrin; Homo sapiens [Dailey 1994]
- 0.017 mM for Fe2+ (mutant E61K, pH 7.6, 30°C, unaerobic conditions); Bacillus subtilis [Kwon 2004]
- 0.017 mM for Zn2+; Bacillus subtilis [Hansson 1994]
- 0.017 mM for Zn2+ (pH 7.4); Bacillus subtilis [Shipovskov 2005]
- 0.0172 mM for mesoporphyrin IX (mutant Y191H, heterodimer, room temperature); Homo sapiens [Najahi-Missaoui 2005]
- 0.0179 mM for Fe2+ (mutant C236Y, heterodimer, room temperature); Homo sapiens [Najahi-Missaoui 2005]
- 0.018 mM for Zn2+ (mutant C395delta, co-expressed with wild-type, 37°C); Homo sapiens [Ohgari 2005]
- 0.0182 mM for mesoporphyrin IX (mutant P334L, homodimer, room temperature); Homo sapiens [Najahi-Missaoui 2005]
- 0.019 mM for Fe2+ (mutant T302A, pH 7.6, 30°C, unaerobic conditions); Bacillus subtilis [Kwon 2004]
- 0.02 mM for Fe2+; Pseudomonas putida [Shepherd 2006]
- 0.02 mM for Fe2+ (absence of Cu2+); Novispirillum itersonii [Dailey 1977]
- 0.02 mM for Fe2+ (mutant F110A); Homo sapiens [Medlock 2007a]
- 0.021 mM for Fe2+ (mutant D76G/K102T, pH 7.6, 30°C, unaerobic conditions); Bacillus subtilis [Kwon 2004]
- 0.021 mM for Fe2+ (mutant R115L); Homo sapiens [Medlock 2007a]
- 0.0213 mM for deuteroporphyrin; Cereibacter sphaeroides [Jones 1970b]
- 0.0219 mM for Fe2+ (mutant Q139L, heterodimer, room temperature); Homo sapiens [Najahi-Missaoui 2005]
- 0.02206 mM for Ni2+ (wild type enzyme, 0.1 M Tris-acetate, pH 8.0, 0.5 M NaCl, 0.1% (v/v) Tween 80, at 30°C); Rattus norvegicus [McIntyre 2011]
- 0.0224 mM for mesoporphyrin IX (mutant K379N, homodimer, room temperature); Homo sapiens [Najahi-Missaoui 2005]
- 0.0232 mM for Fe2+ (mutant K379N, heterodimer, room temperature); Homo sapiens [Najahi-Missaoui 2005]
- 0.0235 mM for Fe2+ (mutant S264L, heterodimer, room temperature); Homo sapiens [Najahi-Missaoui 2005]
- 0.024 mM for Zn2+ (mutant M267I, co-expressed with wild-type, 37°C); Homo sapiens [Ohgari 2005]
- 0.024 mM for Zn2+ (wild-type, in the presence of 4 mM Mg2+, pH 7.4, room temperature); Bacillus subtilis [Hansson 2006]
- 0.0251 mM for Fe2+ (mutant Y191H, homodimer, room temperature); Homo sapiens [Najahi-Missaoui 2005]
- 0.0253 mM for mesoporphyrin IX (mutant K379N, heterodimer, room temperature); Homo sapiens [Najahi-Missaoui 2005]
- 0.0262 mM for Fe2+ (mutant Q139L, homodimer, room temperature); Homo sapiens [Najahi-Missaoui 2005]
- 0.0267 mM for mesoporphyrin IX; Rattus norvegicus [Taketani 1981]
- 0.0267 mM for mesoporphyrin IX (mutant Q139L, homodimer, room temperature); Homo sapiens [Najahi-Missaoui 2005]
- 0.028 mM for Fe2+; Bdellovibrio bacteriovorus [Shepherd 2006]
- 0.0285 mM for protoporphyrin IX; Rattus norvegicus [Taketani 1981]
- 0.0302 mM for mesoporphyrin IX (mutant C236Y, homodimer, room temperature); Homo sapiens [Najahi-Missaoui 2005]
- 0.03218 mM for Ni2+ (mutant enzyme F323L, 0.1 M Tris-acetate, pH 8.0, 0.5 M NaCl, 0.1% (v/v) Tween 80, at 30°C); Rattus norvegicus [McIntyre 2011]
- 0.033 mM for Fe2+; Gallus gallus [Day 1998]
- 0.0331 mM for Fe2+ (cosubstrate protoporphyrin); Rattus norvegicus [Taketani 1981]
- 0.036 mM for Fe2+ (cosubstrate mesoporphyrin); Spinacia oleracea [Jones 1968]
- 0.038 mM for Fe2+ (mutant Y191H, heterodimer, room temperature); Homo sapiens [Najahi-Missaoui 2005]
- 0.04 mM for Zn2+ (mutant H263A, 37°C); Homo sapiens [Ohgari 2005]
- 0.0441 mM for Fe2+ (mutant F260L, heterodimer, room temperature); Homo sapiens [Najahi-Missaoui 2005]
- 0.0461 mM for deuteroporphyrin IX (0.5% cholate, for the human ferrochelatase (R115L)-catalyzed insertion of zinc into deuteroporphyrin); Homo sapiens [Davidson 2009]
- 0.0488 mM for Fe2+ (mutant P334L, homodimer, room temperature); Homo sapiens [Najahi-Missaoui 2005]
- 0.05 mM for deuteroporphyrin IX (mutant E272S, in the presence of 4 mM Mg2+, pH 7.4, room temperature); Bacillus subtilis [Hansson 2006]
- 0.05 mM for protoporphyrin; Novispirillum itersonii [Dailey 1977]
- 0.052 mM for 2,4-disulfonic deuteroporphyrin; Cereibacter sphaeroides [Dailey 1986b]
- 0.054 mM for deuteroporphyrin IX (mutant E272S, pH 7.4, room temperature); Bacillus subtilis [Hansson 2006]
- 0.055 mM for hematoporphyrin; Bos taurus [Taketani 1982]
- 0.055 mM for Zn2+ (wild-type, pH 7.4, room temperature); Bacillus subtilis [Hansson 2006]
- 0.056 mM for 2,4-bisacetal deuteroporphyrin; Cereibacter sphaeroides [Dailey 1986b]
- 0.06 mM for Zn2+ (at pH 6.5 and 30°C); Saccharomyces cerevisiae [Chau 2011]
- 0.063 mM for Cu2+ (pH 7.4, 21°C, wild-type enzyme); Bacillus subtilis [Hansson 2011]
- 0.063 mM for Cu2+ (wild type enzyme, in 100 mM tris(hydroxymethyl)aminomethane-HCl, pH 7.4, temperature not specified in the publication); Bacillus subtilis [Hansson 2011]
- 0.06521 mM for Ni2+ (mutant enzyme S143T, 0.1 M Tris-acetate, pH 8.0, 0.5 M NaCl, 0.1% (v/v) Tween 80, at 30°C); Rattus norvegicus [McIntyre 2011]
- 0.07 mM for Fe2+ (wild-type); Homo sapiens [Medlock 2007a]
- 0.0763 mM for Fe2+ (mutant F260L, homodimer, room temperature); Homo sapiens [Najahi-Missaoui 2005]
- 0.086 mM for Co2+; Bos taurus [Taketani 1982]
- 0.1 mM for mesoporphyrin; Lactuca sativa [King 1968]
- 0.1037 mM for Ni2+ (mutant enzyme S143T/F323L, 0.1 M Tris-acetate, pH 8.0, 0.5 M NaCl, 0.1% (v/v) Tween 80, at 30°C); Rattus norvegicus [McIntyre 2011]
- 0.1101 mM for Fe2+ (mutant K379N, homodimer, room temperature); Homo sapiens [Najahi-Missaoui 2005]
- 0.116 mM for protoporphyrin IX (mutant enzyme H287L, at pH 8.0, temperature not specified in the publication); Mus musculus [Hunter 2010]
- 0.166 mM for Fe2+; Xenopus laevis [Day 1998]
- 0.17 mM for Cu2+; Bacillus subtilis [Hansson 1994]
- 0.17 mM for Cu2+ (pH 7.4); Bacillus subtilis [Shipovskov 2005]
- 0.479 mM for 2,4-diacetyldeuteroporphyrin; Bos taurus [Taketani 1982]
- 0.56 mM for Co2+ (mutant enzyme Y13M, in 100 mM tris(hydroxymethyl)aminomethane-HCl, pH 7.4, temperature not specified in the publication); Bacillus subtilis [Hansson 2011]
- 0.56 mM for Co2+ (pH 7.4, 21°C, mutant enzyme Y13M); Bacillus subtilis [Hansson 2011]
- 0.72 mM for protoporphyrin IX (pH 7.5, 37°C); Mycobacterium tuberculosis [Dailey 2015]

kcat:
- 0.0125 s-1 for protoporphyrin IX (wild type enzyme, with Ni2+ as cosubstrate, 0.1 M Tris-acetate, pH 8.0, 0.5 M NaCl, 0.1% (v/v) Tween 80, at 30°C); Rattus norvegicus [McIntyre 2011]
- 0.013 s-1 for protoporphyrin IX (pH 7.5, 37°C); Mycobacterium tuberculosis [Dailey 2015]
- 0.016 s-1 for Co2+ (pH 7.4, 21°C, wild-type enzyme); Bacillus subtilis [Hansson 2011]
- 0.016 s-1 for Co2+ (wild type enzyme, in 100 mM tris(hydroxymethyl)aminomethane-HCl, pH 7.4, temperature not specified in the publication); Bacillus subtilis [Hansson 2011]
- 0.018 s-1 for Fe2+ (wild-type); Homo sapiens [Medlock 2007a]
- 0.02 s-1 for Fe2+ (R31G, pH 7.6, 30°C, unaerobic conditions); Bacillus subtilis [Kwon 2004]
- 0.023 s-1 for Fe2+ (wild-type, pH 7.6, 30°C, unaerobic conditions); Bacillus subtilis [Kwon 2004]
- 0.03 s-1 for Fe2+ (mutant C219S); Myxococcus xanthus [Shepherd 2006]
- 0.032 s-1 for Fe2+ (mutant T302A, pH 7.6, 30°C, unaerobic conditions); Bacillus subtilis [Kwon 2004]
- 0.033 s-1 for Co2+ (mutant enzyme Y13M, in 100 mM tris(hydroxymethyl)aminomethane-HCl, pH 7.4, temperature not specified in the publication); Bacillus subtilis [Hansson 2011]
- 0.033 s-1 for Co2+ (pH 7.4, 21°C, mutant enzyme Y13M); Bacillus subtilis [Hansson 2011]
- 0.033 s-1 for Fe2+ (mutant D76G/K102T, pH 7.6, 30°C, unaerobic conditions); Bacillus subtilis [Kwon 2004]
- 0.034 s-1 for Zn2+ (wild type enzyme, at pH 8.0 and 30°C); Synechocystis sp. [Storm 2013]
- 0.038 s-1 for Fe2+ (M11V/G104A, pH 7.6, 30°C, unaerobic conditions); Bacillus subtilis [Kwon 2004]
- 0.04 s-1 for Fe2+ (mutant E61K, pH 7.6, 30°C, unaerobic conditions); Bacillus subtilis [Kwon 2004]
- 0.049 s-1 for Zn2+ (mutant enzyme FeChDELTA347, at pH 8.0 and 30°C); Synechocystis sp. [Storm 2013]
- 0.05 s-1 for Fe2+ (mutant K250M/V251L/W256Y, pH 8.1, 30°C); Mus musculus [Shi 2004]
- 0.05 s-1 for protoporphyrin IX (mutant K250M/V251L/W256Y, pH 8.1, 30°C); Mus musculus [Shi 2004]
- 0.051 s-1 for protoporphyrin IX (mutant K250M/V251L/W256Y, under strictly anaerobic conditions); Mus musculus [Shi 2006a]
- 0.052 s-1 for protoporphyrin IX (wild type enzyme, with Zn2+ as cosubstrate, at pH 8.0 and 30°C); Synechocystis sp. [Storm 2013]
- 0.053 s-1 for Fe2+ (mutant F110A); Homo sapiens [Medlock 2007a]
- 0.053 s-1 for Fe2+ (mutant R115L); Homo sapiens [Medlock 2007a]
- 0.055 s-1 for Fe2+ (E61K/L185Q/G212D, pH 7.6, 30°C, unaerobic conditions); Bacillus subtilis [Kwon 2004]
- 0.063 s-1 for Fe2+ (mutant C341S); Caulobacter vibrioides [Shepherd 2006]
- 0.065 s-1 for Cu2+ (pH 7.4, 21°C, wild-type enzyme); Bacillus subtilis [Hansson 2011]
- 0.065 s-1 for Cu2+ (wild type enzyme, in 100 mM tris(hydroxymethyl)aminomethane-HCl, pH 7.4, temperature not specified in the publication); Bacillus subtilis [Hansson 2011]
- 0.068 s-1 for Fe2+ (wild-type, pH 8.1, 30°C); Mus musculus [Shi 2004]
- 0.068 s-1 for protoporphyrin IX (wild-type, pH 8.1, 30°C); Mus musculus [Shi 2004]
- 0.068 s-1 for protoporphyrin IX (wild-type, under strictly anaerobic conditions); Mus musculus [Shi 2006a]
- 0.0683 s-1 for protoporphyrin IX (wild-type); Mus musculus [Shi 2006b]
- 0.073 s-1 for Fe2+; Bdellovibrio bacteriovorus [Shepherd 2006]
- 0.073 s-1 for protoporphyrin IX (mutant enzyme FeChDELTA347, with Zn2+ as cosubstrate, at pH 8.0 and 30°C); Synechocystis sp. [Storm 2013]
- 0.08167 s-1 for Fe2+ (wild-type); Myxococcus xanthus [Shepherd 2006]
- 0.098 s-1 for protoporphyrin IX (mutant P255G, under strictly anaerobic conditions); Mus musculus [Shi 2006a]
- 0.0983 s-1 for protoporphyrin IX (mutant P255G); Mus musculus [Shi 2006b]
- 0.1 s-1 for Fe2+; Homo sapiens [Hoggins 2007]
- 0.13 s-1 for Fe2+ (mutant P255R, pH 8.1, 30°C); Mus musculus [Shi 2004]
- 0.13 s-1 for protoporphyrin IX (mutant P255R, pH 8.1, 30°C); Mus musculus [Shi 2004]
- 0.13 s-1 for protoporphyrin IX (mutant P255R, under strictly anaerobic conditions); Mus musculus [Shi 2006a]
- 0.138 s-1 for Fe2+ (mutant V251L, pH 8.1, 30°C); Mus musculus [Shi 2004]
- 0.138 s-1 for protoporphyrin IX (mutant V251L, pH 8.1, 30°C); Mus musculus [Shi 2004]
- 0.142 s-1 for protoporphyrin IX (wild type enzyme, with Fe2+ as cosubstrate, 0.1 M Tris-acetate, pH 8.0, 0.5 M NaCl, 0.1% (v/v) Tween 80, at 30°C); Rattus norvegicus [McIntyre 2011]
- 0.195 s-1 for Fe2+; Pseudomonas putida [Shepherd 2006]
- 0.212 s-1 for protoporphyrin IX (mutant enzyme F323L, with Ni2+ as cosubstrate, 0.1 M Tris-acetate, pH 8.0, 0.5 M NaCl, 0.1% (v/v) Tween 80, at 30°C); Rattus norvegicus [McIntyre 2011]
- 0.234 s-1 for protoporphyrin IX (mutant Q248P/S249G/K250P/G252W, under strictly anaerobic conditions); Mus musculus [Shi 2006a]
- 0.235 s-1 for Fe2+ (mutant Q248P/S249G/K250P/G252W, pH 8.1, 30°C); Mus musculus [Shi 2004]
- 0.235 s-1 for protoporphyrin IX (mutant Q248P/S249G/K250P/G252W, pH 8.1, 30°C); Mus musculus [Shi 2004]
- 0.267 s-1 for Fe2+ (wild-type); Caulobacter vibrioides [Shepherd 2006]
- 0.3 s-1 for Fe2+ (mutant S249A/K250Q/V251C, pH 8.1, 30°C); Mus musculus [Shi 2004]
- 0.3 s-1 for protoporphyrin IX (mutant S249A/K250Q/V251C, pH 8.1, 30°C); Mus musculus [Shi 2004]
- 0.3 s-1 for protoporphyrin IX (mutant S249A/K250Q/V251C, under strictly anaerobic conditions); Mus musculus [Shi 2006a]
- 0.3-0.483 s-1 for protoporphyrin; Bacillus subtilis [Hansson 1994]
- 0.44 s-1 for protoporphyrin IX (mutant enzyme S143T/F323L, with Ni2+ as cosubstrate, 0.1 M Tris-acetate, pH 8.0, 0.5 M NaCl, 0.1% (v/v) Tween 80, at 30°C); Rattus norvegicus [McIntyre 2011]
- 0.52 s-1 for hemin (pH 5.5, 45°C); Sus scrofa [Chau 2010]
- 0.59 s-1 for protoporphyrin IX (mutant enzyme S143T, with Ni2+ as cosubstrate, 0.1 M Tris-acetate, pH 8.0, 0.5 M NaCl, 0.1% (v/v) Tween 80, at 30°C); Rattus norvegicus [McIntyre 2011]
- 1.21 s-1 for protoporphyrin IX (mutant enzyme S143T, with Fe2+ as cosubstrate, 0.1 M Tris-acetate, pH 8.0, 0.5 M NaCl, 0.1% (v/v) Tween 80, at 30°C); Rattus norvegicus [McIntyre 2011]
- 1.51 s-1 for protoporphyrin (in complex with protoporphyrinogen dehydrogenase PgdH1, pH 8.0, 30°C); Vibrio vulnificus [Kim 2018]
- 1.53 s-1 for protoporphyrin (free enzyme, pH 8.0, 30°C); Vibrio vulnificus [Kim 2018]
- 1.6 s-1 for protoporphyrin IX (mutant enzyme F323L, with Fe2+ as cosubstrate, 0.1 M Tris-acetate, pH 8.0, 0.5 M NaCl, 0.1% (v/v) Tween 80, at 30°C); Rattus norvegicus [McIntyre 2011]
- 1.9 s-1 for protoporphyrin IX (mutant enzyme S143T/F323L, with Fe2+ as cosubstrate, 0.1 M Tris-acetate, pH 8.0, 0.5 M NaCl, 0.1% (v/v) Tween 80, at 30°C); Rattus norvegicus [McIntyre 2011]
- 3.2 s-1 for Zn2+ (no added cholate, for the human ferrochelatase (R115L)-catalyzed insertion of zinc into deuteroporphyrin); Homo sapiens [Davidson 2009]
- 3.5 s-1 for Zn2+ (0.5% cholate, for the human ferrochelatase (R115L)-catalyzed insertion of zinc into deuteroporphyrin); Homo sapiens [Davidson 2009]
- 6.7 s-1 for mesoporphyrin IX (pH 8.0, 37°C); Sus scrofa [Chau 2010]
- 6.7 s-1 for Zn2+ (pH 8.0, 37°C); Sus scrofa [Chau 2010]

kcat/KM:
- 0.000092 mM-1 s-1 for hemin (pH 5.5, 45°C); Sus scrofa [Chau 2010]
- 0.00101 mM-1 s-1 for mesoporphyrin IX (pH 8.0, 37°C); Sus scrofa [Chau 2010]
- 0.00525 mM-1 s-1 for Zn2+ (pH 8.0, 37°C); Sus scrofa [Chau 2010]
- 0.018 mM-1 s-1 for protoporphyrin IX (pH 7.5, 37°C); Mycobacterium tuberculosis [Dailey 2015]
- 0.56 mM-1 s-1 for Ni2+ (wild type enzyme, 0.1 M Tris-acetate, pH 8.0, 0.5 M NaCl, 0.1% (v/v) Tween 80, at 30°C); Rattus norvegicus [McIntyre 2011]
- 1.605 mM-1 s-1 for Ni2+ (mutant enzyme F323L, 0.1 M Tris-acetate, pH 8.0, 0.5 M NaCl, 0.1% (v/v) Tween 80, at 30°C); Rattus norvegicus [McIntyre 2011]
- 1200 mM-1 s-1 for deuteroporphyrin IX (for the human ferrochelatase (R115L)-catalyzed insertion of zinc into deuteroporphyrin); Homo sapiens [Davidson 2009]
- 145.7 mM-1 s-1 for protoporphyrin IX (mutant enzyme S143T, with Fe2+ as cosubstrate, 0.1 M Tris-acetate, pH 8.0, 0.5 M NaCl, 0.1% (v/v) Tween 80, at 30°C); Rattus norvegicus [McIntyre 2011]
- 150 mM-1 s-1 for protoporphyrin (free enzyme, pH 8.0, 30°C); Vibrio vulnificus [Kim 2018]
- 170 mM-1 s-1 for protoporphyrin (in complex with protoporphyrinogen dehydrogenase PgdH1, pH 8.0, 30°C); Vibrio vulnificus [Kim 2018]
- 173.3 mM-1 s-1 for protoporphyrin IX (mutant enzyme F323L, with Ni2+ as cosubstrate, 0.1 M Tris-acetate, pH 8.0, 0.5 M NaCl, 0.1% (v/v) Tween 80, at 30°C); Rattus norvegicus [McIntyre 2011]
- 179 mM-1 s-1 for Fe2+ (mutant enzyme F323L, 0.1 M Tris-acetate, pH 8.0, 0.5 M NaCl, 0.1% (v/v) Tween 80, at 30°C); Rattus norvegicus [McIntyre 2011]
- 180 mM-1 s-1 for protoporphyrin IX (mutant enzyme S143T/F323L, with Ni2+ as cosubstrate, 0.1 M Tris-acetate, pH 8.0, 0.5 M NaCl, 0.1% (v/v) Tween 80, at 30°C); Rattus norvegicus [McIntyre 2011]
- 19000 mM-1 s-1 for Zn2+ (for the human ferrochelatase (R115L)-catalyzed insertion of zinc into deuteroporphyrin); Homo sapiens [Davidson 2009]
- 2015 mM-1 s-1 for protoporphyrin IX (mutant enzyme S143T, with Ni2+ as cosubstrate, 0.1 M Tris-acetate, pH 8.0, 0.5 M NaCl, 0.1% (v/v) Tween 80, at 30°C); Rattus norvegicus [McIntyre 2011]
- 2200 mM-1 s-1 for Zn2+ (0.5% cholate, for the human ferrochelatase (R115L)-catalyzed insertion of zinc into deuteroporphyrin); Homo sapiens [Davidson 2009]
- 261.3 mM-1 s-1 for Fe2+ (mutant enzyme S143T/F323L, 0.1 M Tris-acetate, pH 8.0, 0.5 M NaCl, 0.1% (v/v) Tween 80, at 30°C); Rattus norvegicus [McIntyre 2011]
- 292.8 mM-1 s-1 for protoporphyrin IX (mutant enzyme F323L, with Fe2+ as cosubstrate, 0.1 M Tris-acetate, pH 8.0, 0.5 M NaCl, 0.1% (v/v) Tween 80, at 30°C); Rattus norvegicus [McIntyre 2011]
- 340.5 mM-1 s-1 for protoporphyrin IX (mutant enzyme S143T/F323L, with Fe2+ as cosubstrate, 0.1 M Tris-acetate, pH 8.0, 0.5 M NaCl, 0.1% (v/v) Tween 80, at 30°C); Rattus norvegicus [McIntyre 2011]
- 4.23 mM-1 s-1 for Ni2+ (mutant enzyme S143T/F323L, 0.1 M Tris-acetate, pH 8.0, 0.5 M NaCl, 0.1% (v/v) Tween 80, at 30°C); Rattus norvegicus [McIntyre 2011]
- 416.8 mM-1 s-1 for Fe2+ (mutant enzyme S143T, 0.1 M Tris-acetate, pH 8.0, 0.5 M NaCl, 0.1% (v/v) Tween 80, at 30°C); Rattus norvegicus [McIntyre 2011]
- 47.3 mM-1 s-1 for protoporphyrin IX (wild type enzyme, with Ni2+ as cosubstrate, 0.1 M Tris-acetate, pH 8.0, 0.5 M NaCl, 0.1% (v/v) Tween 80, at 30°C); Rattus norvegicus [McIntyre 2011]
- 62.5 mM-1 s-1 for Fe2+ (wild type enzyme, 0.1 M Tris-acetate, pH 8.0, 0.5 M NaCl, 0.1% (v/v) Tween 80, at 30°C); Rattus norvegicus [McIntyre 2011]
- 76 mM-1 s-1 for deuteroporphyrin IX (0.5% cholate, for the human ferrochelatase (R115L)-catalyzed insertion of zinc into deuteroporphyrin); Homo sapiens [Davidson 2009]
- 82.3 mM-1 s-1 for protoporphyrin IX (wild type enzyme, with Fe2+ as cosubstrate, 0.1 M Tris-acetate, pH 8.0, 0.5 M NaCl, 0.1% (v/v) Tween 80, at 30°C); Rattus norvegicus [McIntyre 2011]
- 9.05 mM-1 s-1 for Ni2+ (mutant enzyme S143T, 0.1 M Tris-acetate, pH 8.0, 0.5 M NaCl, 0.1% (v/v) Tween 80, at 30°C); Rattus norvegicus [McIntyre 2011]

Specific activity:
- novel fluorimetric assay method; Pisum sativum [Cornah 2002]
- overview on assay methods; Homo sapiens [Dailey 2000]
- overview: assay methods; Bacillus subtilis, Cereibacter sphaeroides [Dailey 2000]
- the specific enzymatic activity is 7.6 nmol of ZnPP/g dry matter * min and the product forms at 120 min of 684 nmol/l ZnPP, stationary reaction phase measurement; Sus scrofa [Abril 2021]
- 0.0015 µmol/min/mg (at pH and °C); Cyanidioschyzon merolae [Watanabe 2013]
- 0.033 µmol/min/mg (R31G, pH 7.6, 30°C, unaerobic conditions); Bacillus subtilis [Kwon 2004]
- 0.041 µmol/min/mg (wild-type, pH 7.6, 30°C, unaerobic conditions); Bacillus subtilis [Kwon 2004]
- 0.054 µmol/min/mg (mutant T302A, pH 7.6, 30°C, unaerobic conditions); Bacillus subtilis [Kwon 2004]
- 0.056 µmol/min/mg (mutant D76G/K102T, pH 7.6, 30°C, unaerobic conditions); Bacillus subtilis [Kwon 2004]
- 0.065 µmol/min/mg (M11V/G104A, pH 7.6, 30°C, unaerobic conditions); Bacillus subtilis [Kwon 2004]
- 0.067 µmol/min/mg (mutant E61K, pH 7.6, 30°C, unaerobic conditions); Bacillus subtilis [Kwon 2004]
- 0.093 µmol/min/mg (E61K/L185Q/G212D, pH 7.6, 30°C, unaerobic conditions); Bacillus subtilis [Kwon 2004]
- 0.413 µmol/min/mg; Bos taurus [Taketani 1982]
- 1.6 µmol/min/mg; Cereibacter sphaeroides [Dailey 1982, Dailey 1986b]
- 15.2 µmol/min/mg (pH 8.0, 37°C); Chironomidae [Leung 2001]
- 3.08 µmol/min/mg (pH 8.0, 25°C); Arabidopsis thaliana [Armas 2019]
- 4.8 µmol/min/mg (presence of cysteine desulfurase NFS1 and small mitochondrial protein ISD11, pH 8.0, 25°C); Arabidopsis thaliana [Armas 2019]

Function:
- siRNA-mediated knockdown of ferrochelatase suppresses heme synthesis and significantly increases intracellular protoporphyrin IX (PpIX) accumulation, this improves the phototoxicity of 5-aminolevulinic acid-based photodynamic therapy in urothelial cancer cell lines; Homo sapiens [Miyake 2009]
- malfunction (homozygous null ferrochelatase 1 mutants exhibit an embryonic-lethal phenotype); Arabidopsis thaliana [Woodson 2011]
- malfunction (inhibition of ABCG2 transporter and ferrochelatase activity to enhance aminolevulinic acid-protoporphyrin IX fluorescence-guided tumor detection and resection. Evaluation of potential ABCG2 inhibitors for the enhancement of ALA-PpIX in tumor cell lines and inhibition of FECH to enhance ALA-PpIX fluorescence, overview. Inhibition of PpIX bioconversion by pharmacological inhibition of FECH, genetic silencing of FECH or iron chelators significantly increases intracellular PpIX concentration, indicating that blocking the PpIX bioconversion can be explored for enhancing ALA-PpIX fluorescence for tumor detection and targeting); Homo sapiens [Mansi 2022]
- malfunction (isoenzyme FC1 deficiency in Arabidopsis perturbs embryo development); Arabidopsis thaliana [Fan 2019]
- malfunction (loss of isoform FC2 increases resistance to salt and flagellin treatment. fc2 mutants form abnormally small, pale green rosette leaves; were low in chlorophylls, carotenoids and several photosynthetic proteins; and their photosynthetic performance is impaired. The impairment of isoform FC1 apparently interferes only marginally with stress responses); Arabidopsis thaliana [Scharfenberg 2015]
- malfunction (mutations in the ferrochelatase gene are not responsible for palmoplantar skin phenotype observed in erythrokeratolysis hiemalis et estivalis of three unrelated Dutch Caucasian patients); Homo sapiens [Schimmel 2009]
- malfunction (partial defiency of the last enzyme of the heme biosynthetic pathway (namely ferrochelatase) in humans is responsible for erythropoietic protoporphyria); Homo sapiens [Delaby 2009]
- malfunction (the enzyme binds chlorophyll and carotenoids when its enzymatic activity is low. Decreased enzyme activity results in excess production of chlorophyll in the cell); Synechocystis sp. PCC 6803 [Pazdernik 2019]
- malfunction (the plastid ferrochelatase two mutant (fc2) conditionally accumulates large amounts of O2 in its chloroplasts. Under diurnal light cycling conditions, fc2 mutants experience a burst of O2, which results in the degradation of chloroplasts and eventually cell death. Chloroplasts in fc2 mutants have reduced starch content); Arabidopsis thaliana [Fisher 2021]
- metabolism (ferrochelatase accelerates heme formation via binding the substrates in optimized positions within the active site); Bacillus subtilis, Homo sapiens [Hunter 2011]
- metabolism (ferrochelatase catalyzes the last step in the heme biosynthetic pathway); Homo sapiens [Asuru 2011]
- metabolism (ferrochelatase is the final enzyme for heme formation in the tetrapyrrole biosynthesis pathway); Arabidopsis thaliana [Fan 2019]
- metabolism (ferrochelatase is the key enzyme in the heme biosynthesis pathway); Synechocystis sp. [Storm 2013]
- metabolism (the enzymatic product protoheme IX is a well-known cofactor in a wide range of proteins); Bacillus subtilis [Hansson 2011]
- metabolism (the enzyme catalyzes the insertion ferrous iron into protoporphyrin IX as the last step in heme biosynthesis); Homo sapiens [Asuru 2012]

Enzyme: EC 4.98.1.1: protoporphyrin ferrochelatase.

References:
[Jones 1968] Jones, O.T.G. Ferrochelatase of spinach chloroplasts (1968), Biochem. J., 107, 113-119.
[King 1968] King, R.F.G.J.; Page, E.R. Ferrochelatase of lettuce chloroplasts (1968), Biochem. J., 110, 45.
[Jones 1970b] Jones, M.S.; Jones, O.T.G. Ferrochelatase of Rhodopseudomonas spheroides (1970), Biochem. J., 119, 453-462.
[Dailey 1977] Dailey, H.A. Purification and characterization of the membrane-bound ferrochelatase from Spirillum itersonii (1977), J. Bacteriol., 132, 302-307.
[Taketani 1981] Taketani, Sh.; Tokunaga, R. Rat liver ferrochelatase. Purification, properties, and stimulation by fatty acids (1981), J. Biol. Chem., 256, 12748-12753.
[Dailey 1982] Dailey, H.A. Purification and characterization of membrane-bound ferrochelatase from Rhodopseudomonas sphaeroides (1982), J. Biol. Chem., 257, 14714-14718.
[Taketani 1982] Taketani, S.; Tokunaga, R. Purification and substrate specificity of bovine liver-ferrochelatase (1982), Eur. J. Biochem., 127, 443-447.
[Dailey 1986b] Dailey, H.A. Purification and characterization of bacterial ferrochelatase (1986), Methods Enzymol., 123, 408-415.
[Day 1998] Day, A.L.; Parsons, B.M.; Dailey, H.A. Cloning and characterization of Gallus and Xenopus ferrochelatases: presence of the [2Fe-2S] cluster in nonmammalian ferrochelatase (1998), Arch. Biochem. Biophys., 359, 160-169.
[Dailey 1994] Dailey, H.A.; Sellers, V.M.; Dailey, T.A. Mammalian ferrochelatase. Expression and characterization of normal and two human protoporphyric ferrochelatases (1994), J. Biol. Chem., 269, 390-395.
[Hansson 1994] Hansson, M.; Hederstedt, L. Purification and characterisation of a water-soluble ferrochelatase from Bacillus subtilis (1994), Eur. J. Biochem., 220, 201-208.
[Sellers 1997] Sellers, V.M.; Dailey, H.A. Expression, purification, and characterization of recombinant mammalian ferrochelatase (1997), Methods Enzymol., 281, 378-387.
[Nakahashi 1990] Nakahashi, Y.; Taketani, S.; Sameshima, Y.; Tokunaga, R. Characterization of ferrochelatase in kidney and erythroleukemia cells (1990), Biochim. Biophys. Acta, 1037, 321-327.
[Okuda 1994] Okuda, M.; Kohno, H.; Furukawa, T.; Tokunaga, R.; Taketani, S. Overexpression in Escherichia coli, and one-step purification of the human recombinant ferrochelatase (1994), Biochim. Biophys. Acta, 1200, 123-128.
[Cornah 2002] Cornah, J.E.; Roper, J.M.; Pal Singh, D.; Smith, A.G. Measurement of ferrochelatase activity using a novel assay suggests that plastids are the major site of haem biosynthesis in both photosynthetic and non-photosynthetic cells of pea (Pisum sativum L.) (2002), Biochem. J., 362, 423-432.
[Dailey 2000] Dailey, H.A.; Dailey, T.A.; Wu, C.K.; Medlock, A.E.; Wang, K.F.; Rose, J.P.; Wang, B.C. Ferrochelatase at the millennium: structures, mechanisms and [2Fe-2S] clusters (2000), Cell. Mol. Life Sci., 57, 1909-1926.
[Leung 2001] Leung, Y.K.; Ho, J.W. Purification and properties of ferrochelatase from Chironomidae larvae (2001), Mol. Cell. Biochem., 220, 161-167.
[Suzuki 2000] Suzuki, T.; Masuda, T.; Inokuchi, H.; Shimada, H.; Ohta, H.; Takamiya, K. Overexpression, enzymatic properties and tissue localization of a ferrochelatase of cucumber (2000), Plant Cell Physiol., 41, 192-199.
[Shi 2006a] Shi, Z.; Franco, R.; Haddad, R.; Shelnutt, J.A.; Ferreira, G.C. The conserved active-site loop residues of ferrochelatase induce porphyrin conformational changes necessary for catalysis (2006), Biochemistry, 45, 2904-2912.
[Najahi-Missaoui 2005] Najahi-Missaoui, W.; Dailey, H.A. Production and characterization of erythropoietic protoporphyric heterodimeric ferrochelatases (2005), Blood, 106, 1098-1104.
[Kwon 2004] Kwon, S.J.; Petri, R.; DeBoer, A.L.; Schmidt-Dannert, C. A high-throughput screen for porphyrin metal chelatases: application to the directed evolution of ferrochelatases for metalloporphyrin biosynthesis (2004), ChemBioChem, 5, 1069-1074.
[Ohgari 2005] Ohgari, Y.; Sawamoto, M.; Yamamoto, M.; Kohno, H.; Taketani, S. Ferrochelatase consisting of wild-type and mutated subunits from patients with a dominant-inherited disease, erythropoietic protoporphyria, is an active but unstable dimer (2005), Hum. Mol. Genet., 14, 327-334.
[Shi 2004] Shi, Z.; Ferreira, G.C. Probing the active site loop motif of murine ferrochelatase by random mutagenesis (2004), J. Biol. Chem., 279, 19977-19986.
[Hansson 2006] Hansson, M.D.; Lindstam, M.; Hansson, M. Crosstalk between metal ions in Bacillus subtilis ferrochelatase (2006), J. Biol. Inorg. Chem., 11, 325-333.
[Shipovskov 2005] Shipovskov, S.; Karlberg, T.; Fodje, M.; Hansson, M.D.; Ferreira, G.C.; Hansson, M.; Reimann, C.T.; Al-Karadaghi, S. Metallation of the transition-state inhibitor N-methyl mesoporphyrin by ferrochelatase: implications for the catalytic reaction mechanism (2005), J. Mol. Biol., 352, 1081-1090.
[Shepherd 2006] Shepherd, M.; Dailey, T.A.; Dailey, H.A. A new class of [2Fe-2S]-cluster-containing protoporphyrin (IX) ferrochelatases (2006), Biochem. J., 397, 47-52.
[Shi 2006b] Shi, Z.; Ferreira, G.C. Modulation of inhibition of ferrochelatase by N-methylprotoporphyrin (2006), Biochem. J., 399, 21-28.
[Hoggins 2007] Hoggins, M.; Dailey, H.A.; Hunter, C.N.; Reid, J.D. Direct measurement of metal ion chelation in the active site of human ferrochelatase (2007), Biochemistry, 46, 8121-8127.
[Medlock 2007a] Medlock, A.E.; Dailey, T.A.; Ross, T.A.; Dailey, H.A.; Lanzilotta, W.N. A pi-helix switch selective for porphyrin deprotonation and product release in human ferrochelatase (2007), J. Mol. Biol., 373, 1006-1016.
[Schimmel 2009] Schimmel, R.J.; Van Tuyll Van Serooskerke, A.M.; Bladergroen, R.S.; Van Steensel, A.M.; van Geel, M.; Pasmans, S.G.; Frank, J. Exclusion of ferrochelatase gene mutations in patients with seasonal palmoplantar keratoderma (2009), Cell. Mol. Biol. (Noisy-le-grand), 55, 111-117.
[Delaby 2009] Delaby, C.; Lyoumi, S.; Ducamp, S.; Martin-Schmitt, C.; Gouya, L.; Deybach, J.C.; Beaumont, C.; Puy, H. Excessive erythrocyte PPIX influences the hematologic status and iron metabolism in patients with dominant erythropoietic protoporphyria (2009), Cell. Mol. Biol. (Noisy-le-grand), 55, 45-52.
[Davidson 2009] Davidson, R.E.; Chesters, C.J.; Reid, J.D. Metal ion selectivity and substrate inhibition in the metal ion chelation catalyzed by human ferrochelatase (2009), J. Biol. Chem., 284, 33795-33799.
[Miyake 2009] Miyake, M.; Ishii, M.; Kawashima, K.; Kodama, T.; Sugano, K.; Fujimoto, K.; Hirao, Y. siRNA-mediated knockdown of the heme synthesis and degradation pathways: modulation of treatment effect of 5-aminolevulinic acid-based photodynamic therapy in urothelial cancer cell lines (2009), Photochem. Photobiol., 85, 1020-1027.
[Chau 2010] Chau, T.T.; Ishigaki, M.; Kataoka, T.; Taketani, S. Porcine ferrochelatase: the relationship between iron-removal reaction and the conversion of heme to Zn-protoporphyrin (2010), Biosci. Biotechnol. Biochem., 74, 1415-1420.
[Woodson 2011] Woodson, J.D.; Perez-Ruiz, J.M.; Chory, J. Heme synthesis by plastid ferrochelatase I regulates nuclear gene expression in plants (2011), Curr. Biol., 21, 897-903.
[Asuru 2011] Asuru, A.; Busenlehner, L. Analysis of human ferrochelatase iron binding via amide hydrogen/deuterium exchange mass spectrometry (2011), Int. J. Mass Spectrom., 302, 76-84.
[Hunter 2010] Hunter, G.; Ferreira, G. Identification and characterization of an inhibitory metal ion-binding site in ferrochelatase (2010), J. Biol. Chem., 285, 41836-41841.
[Hansson 2011] Hansson, M.D.; Karlberg, T.; Soederberg, C.A.; Rajan, S.; Warren, M.J.; Al-Karadaghi, S.; Rigby, S.E.; Hansson, M. Bacterial ferrochelatase turns human: Tyr13 determines the apparent metal specificity of Bacillus subtilis ferrochelatase (2011), J. Biol. Inorg. Chem., 16, 235-242.
[Hunter 2011] Hunter, G.A.; Al-Karadaghi, S.; Ferreira, G.C. Ferrochelatase: the convergence of the porphyrin biosynthesis and iron transport pathways (2011), J. Porphyr. Phthalocyanines, 15, 350-356.
[McIntyre 2011] McIntyre, N.R.; Franco, R.; Shelnutt, J.A.; Ferreira, G.C. Nickel(II) chelatase variants directly evolved from murine ferrochelatase: porphyrin distortion and kinetic mechanism (2011), Biochemistry, 50, 1535-1544.
[Asuru 2012] Asuru, A.P.; An, M.; Busenlehner, L.S. Dissection of porphyrin-induced conformational dynamics in the heme biosynthesis enzyme ferrochelatase (2012), Biochemistry, 51, 7116-7127.
[Chau 2011] Chau, T.T.; Ishigaki, M.; Kataoka, T.; Taketani, S. Ferrochelatase catalyzes the formation of Zn-protoporphyrin of dry-cured ham via the conversion reaction from heme in meat (2011), J. Agric. Food Chem., 59, 12238-12245.
[Scharfenberg 2015] Scharfenberg, M.; Mittermayr, L.; Von Roepenack-Lahaye, E.; Schlicke, H.; Grimm, B.; Leister, D.; Kleine, T. Functional characterization of the two ferrochelatases in Arabidopsis thaliana (2015), Plant Cell Environ., 38, 280-98.
[Watanabe 2013] Watanabe, S.; Hanaoka, M.; Ohba, Y.; Ono, T.; Ohnuma, M.; Yoshikawa, H.; Taketani, S.; Tanaka, K. Mitochondrial localization of ferrochelatase in a red alga Cyanidioschyzon merolae (2013), Plant Cell Physiol., 54, 1289-1295.
[Storm 2013] Storm, P.; Tibiletti, T.; Hall, M.; Funk, C. Refolding and enzyme kinetic studies on the ferrochelatase of the cyanobacterium Synechocystis sp. PCC 6803 (2013), PLoS ONE, 8, e55569.
[Dailey 2015] Dailey, H.A.; Gerdes, S.; Dailey, T.A.; Burch, J.S.; Phillips, J.D. Noncanonical coproporphyrin-dependent bacterial heme biosynthesis pathway that does not use protoporphyrin (2015), Proc. Natl. Acad. Sci. USA, 112, 2210-2215.
[Kim 2018] Kim, H.; Kim, H.; Lee, J.K. Biochemical characterization of protoporphyrinogen dehydrogenase and protoporphyrin ferrochelatase of Vibrio vulnificus and the critical complex formation between these enzymes (2018), Biochim. Biophys. Acta, 1862, 2674-2687 .
[Armas 2019] Armas, A.; Balparda, M.; Terenzi, A.; Busi, M.; Pagani, M.; Gomez-Casati, D. Ferrochelatase activity of plant frataxin (2019), Biochimie, 156, 118-122 .
[Pazdernik 2019] Pazdernik, M.; Mares, J.; Pilny, J.; Sobotka, R. The antenna-like domain of the cyanobacterial ferrochelatase can bind chlorophyll and carotenoids in an energy-dissipative configuration (2019), J. Biol. Chem., 294, 11131-11143 .
[Fan 2019] Fan, T.; Roling, L.; Meiers, A.; Brings, L.; Ortega-Rodes, P.; Hedtke, B.; Grimm, B. Complementation studies of the Arabidopsis fc1 mutant substantiate essential functions of ferrochelatase 1 during embryogenesis and salt stress (2019), Plant Cell Environ., 42, 618-632 .
[Fisher 2021] Fisher, K.E.; Krishnamoorthy, P.; Joens, M.S.; Chory, J.; Fitzpatrick, J.A.J.; Woodson, J.D. Singlet oxygen leads to structural changes to chloroplasts during their degradation in the Arabidopsis thaliana plastid ferrochelatase two mutant (2021), Plant Cell Physiol., 2021, pcab167 .
[Mansi 2022] Mansi, M.; Howley, R.; Chen, B. Methods to measure the inhibition of ABCG2 transporter and ferrochelatase activity to enhance aminolevulinic acid-protoporphyrin IX fluorescence-guided tumor detection and resection (2022), Methods Mol. Biol., 2394, 823-835.
[Abril 2021] Abril, B.; Sanchez-Torres, E.A.; Bou, R.; Garcia-Perez, J.V.; Benedito, J. Ultrasound intensification of ferrochelatase extraction from pork liver as a strategy to improve ZINC-protoporphyrin formation (2021), Ultrason. Sonochem., 78, 105703.